Organism: Homo sapiens
Source: scConnect, family

Members (4):
1. PAH, TH, TPH1, TPH2

Category: Amino acid hydroxylases